CCNB1: pathway-derived functional interactions
Reactome functional interaction network. Organism: Homo sapiens.

- CCNB1 acts on [activation, catalysis] BUB1, BUB1B, ERCC6L, FBXO5, FOXM1, GOLGA2, GORASP1, RAB1A.
- CCNB1 acts on [catalysis, same complex, shared input] ANAPC1, ANAPC10, ANAPC11, ANAPC15, ANAPC16, ANAPC2, ANAPC4, ANAPC5, ANAPC7, CDC16, CDC20, CDC23, CDC26, CDC27, RPS27A, UBA52, UBB, UBC, UBE2C, UBE2D1, UBE2E1, UBE2S.
- CCNB1 acts on [catalysis, same reaction] INCENP, PLK1.
- CCNB1 acts on [catalysis] AAAS, AHCTF1, AURKB, B9D2, BIRC5, BORA, BUB3, CBFB, CDCA5, CDCA8, CENPA, CENPC, CENPE, CENPF, CENPH, CENPI, CENPK, CENPL, CENPM, CENPN, CENPO, CENPP, CENPQ, CENPS, CENPT, CENPU, CKAP5, CLASP1, CLASP2, CLIP1, DSN1, DYNC1H1, DYNC1I1, DYNC1I2, DYNC1LI1, DYNC1LI2, DYNLL1, DYNLL2, FZR1, H4C1, ITGB3BP, KIF18A, KIF2A, KIF2B, KIF2C, KNL1, KNTC1, LBR, LMNA, LPIN1, MAD1L1, MAD2L1, MAPRE1, MASTL, MIS12, NCAPD2, NCAPD3, NCAPG, NCAPG2, NCAPH, NCAPH2, NDC1, NDC80, NDE1, NDEL1, NEK9, NSL1, NUDC, NUF2, NUMA1, NUP107, NUP133, NUP153, NUP155, NUP160, NUP188, NUP205, NUP210, NUP214, NUP35, NUP37, NUP42, NUP43, NUP50, NUP54, NUP58, NUP62, NUP85, NUP88, NUP93, NUP98, PAFAH1B1, PDS5A, PDS5B, PHF8, PMF1, POM121, POM121C, PPP1CC, RAD21, RAE1, RANBP2, RANGAP1, RCC2, RPS27, RUNX2, SEC13, SEH1L, SGO1, SGO2, SKA1, SKA2, SMC1A, SMC2, SMC3, SMC4, SPC24, SPC25, SPDL1, STAG1, STAG2, TAOK1, TPR, USO1, WAPL, ZW10, ZWILCH, ZWINT.
- CCNB1 acts on and is acted on by [activation, catalysis] WEE1, XPO1.
- CCNB1 is acted on by [activation, catalysis] CDC25B.
- CCNB1 is acted on by [catalysis] CCNH, CDC25A, CDC25C, CDK7, MNAT1, PKMYT1.
- CCNB1 is acted on by [expression control] SP1, TFAP2A, TP53, USF1, USF2.
- CCNB1 is functionally linked, without direction, to [same complex, shared input] MCM8, ORC1, ORC2, ORC3, ORC4, ORC5, ORC6, SFN.
- CCNB1 is inhibited by (-) [inhibition, same complex, shared input] CDK1.
- CCNB1 is inhibited by (-) [inhibition] CCNA2.